Distribution of target proteins of baicalin in the “Alzheimer’s disease pathway”
Computer-aided identification of protein targets of four polyphenols in Alzheimer’s disease (AD) and validation in a mouse AD model. Chaoyun Li, et al. J Biomed Res. 2019;33(2):101-112. PMC6477175, F1

Candidate Homo sapiens genes, from OCR of the figure and alias matching: APP, FES, IDE, LPL, LBP, APOE, BAD, CASP3, FADD, BID, SNCA, C3, CA1
